Normal Saline solutions cause endothelial dysfunction through loss of membrane integrity, ATP release, and inflammatory responses mediated by P2X7R/p38 MAPK/MK2 signaling pathways
Normal Saline solutions cause endothelial dysfunction through loss of membrane integrity, ATP release, and inflammatory responses mediated by P2X7R/p38 MAPK/MK2 signaling pathways. Joyce Cheung-Flynn, et al. PLoS One. 2019;14(8):e0220893. PMC6693757, F7

Injury to vascular tissues (including storage of vein graft in Normal Saline) leads to membrane disruption and ATP release. Extracellular ATP activates the P2X7R/p38MAPK pathway, leading to IL-1β production and inflammation. Activation of P2X7R leads to increased extracellular ATP via release from P2X7R channels/pores. Prolonged exposure to IL-1β leads to increased arginase II expression and activation of P38MAPK, which contributes to endothelial dysfunction and amplification of the response to injury.
